One subsystem of OptFlux repository model iAbaylyiV4, a genome-scale metabolic model of Acinetobacter baylyi ADP1: 11 reactions and 10 genes.
The model file names no subsystems; reactions are grouped by the subsystem or pathway that their identifiers have in BiGG, VMH, KEGG or MetaCyc, so a group may be only a fragment of its pathway.

1. 2-dehydro-3-deoxyphosphooctonate aldolase
   phosphoenolpyruvate + d-arabinose 5-phosphate + h2o -> phosphate + 3-deoxy-d-manno-octulosonate 8-p  (cytosol)
   Genes: kdsA

2. 3-deoxy-manno-octulosonate-8-phosphatase
   3-deoxy-d-manno-octulosonate 8-p + h2o -> phosphate + 3-deoxy-d-manno-octulosonate  (cytosol)
   Genes: ACIAD_RS06845

3. 3-deoxy-manno-octulosonate cytidylyltransferase
   ctp + 3-deoxy-d-manno-octulosonate -> pyrophosphate + cmp-3-deoxy-d-manno-octulosonate  (cytosol)
   Genes: kdsB

4. 3-deoxy-d-manno-octulosonic acid transferase
   cmp-3-deoxy-d-manno-octulosonate + (kdo)-lipid iv(a) -> cmp + kdo2-lipid iva  (cytosol)
   Genes: ACIAD_RS15740

5. 3-deoxy-d-manno-2-octulosonate transferase
   cmp-3-deoxy-d-manno-octulosonate + lipid iv(a) -> cmp + (kdo)-lipid iv(a)  (cytosol)
   Genes: ACIAD_RS15740

6. tetraacyldisaccharide 4'-kinase
   lipid a disaccharide + atp -> adp + lipid iv(a)  (cytosol)
   Genes: lpxK

7. arabinose-5-phosphate isomerase
   d-arabinose 5-phosphate <-> ribulose-5-phosphate  (cytosol)
   Genes: ACIAD_RS06840

8. acyl-[acyl-carrier-protein]--udp-n-acetylglucosamine o-acyltransferase
   3-hydroxyacyl-acp + udp-n-acetyl-d-glucosamine <-> udp-3-o-(3-hydroxymyristoyl)-n-acetylglucosamine + acyl carrier protein  (cytosol)
   Genes: lpxA

9. udp-3-o-[3-hydroxylauroyl] glucosamine n-acyltransferase
   3-hydroxyacyl-acp + udp-3-o-(3-hydroxymyristoyl)glucosamine <-> acyl carrier protein + udp-2,3-bis(3-hydroxymyristoyl)glucosamine  (cytosol)
   Genes: lpxD

10. udp-2,3-diacylglucosamine hydrolase
   h2o + udp-2,3-bis(3-hydroxymyristoyl)glucosamine -> 2,3-bis(3-hydroxymyristoyl)-beta-d-glucosaminyl 1-phosphate + ump  (cytosol)
   Genes: ACIAD_RS08850

11. udp-3-o-acyl-n-acetylglucosamine deacetylase
   udp-3-o-(3-hydroxymyristoyl)-n-acetylglucosamine + h2o -> udp-3-o-(3-hydroxymyristoyl)glucosamine + acetate  (cytosol)
   Genes: lpxC

Genes: kdsA, lpxC, ACIAD_RS08850, lpxK, ACIAD_RS15740, ACIAD_RS06840, kdsB, ACIAD_RS06845, lpxA, lpxD

Subsystem: superpathway of (Kdo)2-lipid A biosynthesis